Cholesterol sulfate (cpd18026) in ModelSEED biochemistry

formula C27H45O4S, charge -1; SMILES CC(C)CCC[C@@H](C)[C@H]1CC[C@H]2[C@@H]3CC=C4C[C@@H](OS(=O)(=O)[O-])CC[C@]4(C)[C@H]3CC[C@]12C; InChIKey BHYOQNUELFTYRT-DPAQBDIFSA-M

Synonyms: (3beta)-cholest-5-en-3-yl sulfate; Cholest-5-en-3beta-ol sulfate; cholest-5-en-3beta-yl hydrogen sulfate; cholest-5-en-3beta-yl sulfate; cholesterol 3-sulfate; cholesteryl 3-sulfate; cholesteryl sulfate

KEGG C18043; MetaCyc CPD-21802; ChEBI 136579; BiGG chsterols

Formed in:
- 3-phosphoadenylylsulfate + Cholesterol <=> Adenosine 3-5-bisphosphate + H+ + Cholesterol sulfate (rxn14026, EC 2.8.2.14, 2.8.2.2)
Consumed in:
- H2O + Cholesterol sulfate => Sulfate + H+ + Cholesterol (rxn14180, EC 3.1.6.2)
- O2 + Cholesterol sulfate + reduced [NADPH--hemoprotein reductase] <=> H2O + H+ + (24S)-hydroxycholesterol 3-sulfate + oxidized [NADPH--hemoprotein reductase] (rxn54560)